P38 pathway, a major pleiotropic cascade that transduces stress and metastatic signals in endothelial cells
The p38 pathway, a major pleiotropic cascade that transduces stress and metastatic signals in endothelial cells. Isabelle Corre, et al. Oncotarget. 2017 Aug 15;8(33):55684-55714. PMC5589692, F6

The actin remodeling following the binding of VEGF to VEGFR-2 requires a cooperative interaction between VEGFR-2 and integrins, especially integrin αvβ3. The activation of VEGFR-2 initiates its autophosphorylation at Tyr1214. Then, follows the recruitment of Nck to VEGFR-2 and the sequential activation of Fyn, Cdc42 and PAK upstream of the p38 MAP kinase module. Activation of p38 leads to activation of MAPKAP kinase-2 (MK2), which contributes to increase the level of polymerized actin by phosphorylating HSP27. Interestingly, activation of MK2 also activates LIMK1, which phosphorylates annexin A1 (ANXA) to promote formation of lamellipodia and cell protrusion. Of note, Nck can also trigger actin polymerization through activation of the WASP-Arp2/3 pathway. Both together, actin polymerization associated with stress fibers-mediated cell contraction and lamellipodia-mediated increased cell protrusion contribute to sustained cell migration, an essential step of angiogenesis. (Adapted from 99).

Text mining of the figure suggests these Homo sapiens genes: VEGFA, FYN, CDC42, MAPKAPK2, LIMK1
